2-Deoxystreptamine antibiotic (cpd12427) in ModelSEED biochemistry

formula C6H14N2O3R2, charge 2, mass 162.0; SMILES *O[C@@H]1[C@@H](O)[C@H](O*)[C@@H]([NH3+])C[C@H]1[NH3+]

Synonyms: a 2-deoxystreptamine antibiotic

KEGG C03922; ChEBI 77452

Consumed in:
- Acetyl-CoA + 2-Deoxystreptamine antibiotic <=> CoA + H+ + N3'-Acetyl-2-deoxystreptamine antibiotic (rxn06660, EC 2.3.1.81)
- Acetyl-CoA + 2-Deoxystreptamine antibiotic <=> CoA + H+ + an N(3')-acetyl-2-deoxystreptamine antibiotic (rxn48771)